MNXR159941: Short O-antigen polysaccharide consisting of 15 repeat units group O:41 to lipopolysaccharide ligase

Reaction: Periplasmic lipopolysaccharide group O:41 with a long O antigen polysaccharide + undecaprenyl diphosphate = Periplasmic O antigen group O:41 polysaccharide with a long chain length (25 repeat units) + Core oligosaccharide lipid A
Not balanced or not checked.
Compounds:
- Periplasmic lipopolysaccharide group O:41 with a long O antigen polysaccharide (MNXM1092127; biggM:LPS41_ST)
- undecaprenyl diphosphate (MNXM1364680; chebi:53042), C55H92O7P2, charge 0, SMILES CC(C)=CCCC(C)=CCCC(C)=CCCC(C)=CCCC(C)=CCCC(C)=CCCC(C)=CCCC(C)=CCCC(C)=CCCC(C)=CCCC(C)=CCOP(=O)(O)OP(=O)(O)O
- Periplasmic O antigen group O:41 polysaccharide with a long chain length (25 repeat units) (MNXM1092335; biggM:OA41_ST)
- Core oligosaccharide lipid A (MNXM47647; biggM:colipa), C176H307N2O100P4, charge -7, SMILES CCCCCCCCCCCCCC(=O)OC(CCCCCCCCCCC)CC(=O)OC1C(NC(=O)CC(CCCCCCCCCCC)OC(=O)CCCCCCCCCCC)C(OCC2OC(OP(=O)([O-])O)C(NC(=O)CC(O)CCCCCCCCCCC)C(OC(=O)CC(O)CCCCCCCCCCC)C2O)OC(COC2(C(=O)[O-])CC(OC3(C(=O)[O-])CC(OC4(C(=O)[O-])CC(O)C(O)C(C(O)CO)O4)C(OC4OC(C)C(O)C(O)C4O)C(C(O)CO)O3)C(OC3OC(C(O)CO)C(OP(=O)([O-])O)C(OC4OC(C(O)COC5OC(C(O)CO)C(O)C(O)C5O)C(OP(=O)([O-])O)C(OC5OC(COC6OC(CO)C(O)C(O)C6O)C(O)C(OC6OC(CO)C(O)C(O)C6OC6OC(COC7OC(C(O)CO)C(O)C(O)C7O)C(O)C(O)C6O)C5O)C4O)C3O)C(C(O)CO)O2)C1OP(=O)([O-])O

The same reaction in each source database:
- BiGG OA41LST (Short O-antigen polysaccharide consisting of 15 repeat units group O:41 to lipopolysaccharide ligase): H+ + Undecaprenyl diphosphate + Periplasmic lipopolysaccharide group O:41 with a long O antigen polysaccharide = Core oligosaccharide lipid A + Periplasmic O antigen group O:41 polysaccharide with a long chain length (25 repeat units)
